Relations of Homo sapiens R3HDML in Comparative Toxicogenomics Database, through Pathway Commons
Pathway Commons computed the links between genes from records about chemicals. Many just mean that two genes share a chemical or a treatment in the cited papers.

R3HDML has its state changed by CXCL8 [PMID 25435355, 28238931]; HSPA1A [PMID 25435355, 31730894].
R3HDML is affected by aflatoxin B1 [PMID 30157460]; benzo[a]pyrene [PMID 25435355, 27901495]; fonofos [PMID 22847954]; paracetamol [PMID 26690555]; parathion [PMID 22847954]; silicon dioxide [PMID 25895662]; terbufos [PMID 22847954]; valproic acid [PMID 29154799].